Mechanism of action of GEMs
The GAPs, GEFs, GDIs and…now, GEMs: New kids on the heterotrimeric G protein signaling block. Pradipta Ghosh, et al. Cell Cycle. 2017;16(7):607-612. PMC5397260, F1

Mechanism of action of GEMs. Schematic comparing and contrasting key features of canonical (GPCR-triggered, left) and non-canonical (GEM-triggered, right) heterotrimeric G protein signaling. Left: Canonical activation of heterotrimeric G proteins is spatially and temporally restricted, i.e., triggered exclusively by agonist activated G-protein-coupled receptors (GPCRs) (signal input), may either lead to inhibition or stimulation of adenylate cyclase and cAMP production (signal output) depending on whether inhibitory Giαβγ or stimulatory Gsαβγ heterotrimers are activated, respectively. Such activation is triggered primarily at the plasma membrane (PM) via a finite process that is rapid and completes within a few hundred milliseconds, and may continue on PM-contiguous endocytic compartments. Right: Non-canonical G protein signaling that is triggered by GEMs are characterized by 4 key differences (from top to bottom) – (A) GEMs can coordinately modulate heterotrimeric G protein signaling downstream of diverse classes of receptors (signal input). (B) GEMs can activate monomeric Giα (as a GEF) or inhibit stimulatory Gsα (as a GDI) using the same short motif, thereby coordinately reducing cellular cAMP. The monomeric Gα substrate could either be a byproduct of GPCR signaling or actively released from Gi/sαβγ trimers by displacement of Gβγ heterodimers or GoLoco/GPR motif containing GDIs. (C) Being cytosolic in localization, GEMs can act upon heterotrimeric G proteins on both PM and internal membranes that are non-contiguous with the PM, e.g., Golgi and autophagosomes. (D) Signaling that is triggered by GEMs appears to be delayed (initiated after several minutes) and prolonged, lasting several minutes to hours (reviewed in). Note: The spatiotemporal features listed here exclusively refer to the nature of heterotrimeric G protein activation within each paradigm, and do not refer to other downstream signals initiated within each pathway (like MAPK or Akt), or downstream gene transcription/translation responses that are typically delayed, or effects on the cytoskeleton or organelles that are brought about directly or indirectly via downstream intermediates within the signaling cascades.
